Pathway: peptidoglycan biosynthesis
Organism: Finegoldia magna (strain ATCC 29328 / DSM 20472 / WAL 2508) (Peptostreptococcus magnus)

Class: Cell wall biogenesis

Member: D-alanine--D-alanine ligase, gene ddl (FMG_0263), UniProt B0S093, EC 6.3.2.4
  2 D-alanine + ATP = D-alanyl-D-alanine + ADP + phosphate + H(+) [RHEA:11224]
  Cofactors: Mg(2+), Mn(2+)
  Location: Cytoplasm
  Evidence for the pathway: by sequence model
Member: UDP-N-acetylglucosamine 1-carboxyvinyltransferase, gene murA (FMG_1500), UniProt B0S3H8, EC 2.5.1.7
  phosphoenolpyruvate + UDP-N-acetyl-alpha-D-glucosamine = UDP-N-acetyl-3-O-(1-carboxyvinyl)-alpha-D-glucosamine + phosphate [RHEA:18681]
  Location: Cytoplasm
  Evidence for the pathway: by sequence model
Member: UDP-N-acetylglucosamine--N-acetylmuramyl-(pentapeptide) pyrophosphoryl-undecaprenol N-acetylglucosamine transferase, gene murG (FMG_0617), UniProt B0S0Z5, EC 2.4.1.227
  di-trans,octa-cis-undecaprenyl diphospho-N-acetyl-alpha-D-muramoyl-L-alanyl-D-glutamyl-meso-2,6-diaminopimeloyl-D-alanyl-D-alanine + UDP-N-acetyl-alpha-D-glucosamine = di-trans,octa-cis-undecaprenyl diphospho-[N-acetyl-alpha-D-glucosaminyl-(1->4)]-N-acetyl-alpha-D-muramoyl-L-alanyl-D-glutamyl-meso-2,6-diaminopimeloyl-D-alanyl-D-alanine + UDP + H(+) [RHEA:31227]
  Location: Cell membrane; Peripheral membrane protein; Cytoplasmic side
  Evidence for the pathway: by sequence model
